Organism: Homo sapiens

Receptors in cell-cell communication lists:
IL1RAPL1 (Interleukin-1 receptor accessory protein-like 1): listed by Cellinker (via LIANA), NicheNet v2
IL1RAPL2 (X-linked interleukin-1 receptor accessory protein-like 2): listed by Cellinker (via LIANA), NicheNet v2

Ligand: ADAM20
Protein name: Disintegrin and metalloproteinase domain-containing protein 20